Pathway figure: Hypothetic schematic model of the underlying mechanisms of targeting G9a to suppress NSCLC
Paper: Targeting histone methyltransferase G9a inhibits growth and Wnt signaling pathway by epigenetically regulating HP1α and APC2 gene expression in non-small cell lung cancer. Keqiang Zhang, et al. Mol Cancer. 2018;17:153. PMC6198520, F7

Caption: Hypothetic schematic model of the underlying mechanisms of targeting G9a to suppress NSCLC. a Gene amplification [], hypoxia [], and/or other unknown mechanisms lead G9a overexpressed in cancers. G9a dimethylates H3K9, creating a binding site for HP1 (α, β, or γ, a structural chromosomal protein involved in transcription, chromatin organization, and replication as well as DNA repair), HP1 stabilizes and enhances the DNA methyltransferase activity of DNMT1. G9a also interacts with DNMT1, and then through this interaction G9a epigenetically regulates gene expression. In lung cancer, upregulated G9a may silence gene expression of these critical inhibitors of Wnt signaling pathway such as APC2, WIF1, and other tumor suppressors through DNA hypermethylation, resulting in overactivation of Wnt signaling pathway and enhanced growth. b Targeting G9a by the specific inhibitor UNC0638 down-regulates HP1α, and epigenetically restores expression of APC2 and other tumor suppressors through promoter demethylation, and then significantly inhibits Wnt signaling pathways and growth of NSCLC
